Nef Mediated CD4 Down-regulation
Signed pathway graph from Reactome. Organism: Homo sapiens.
Genes (4): ARF1, ATP6V1H, CD4, LCK

- CD4:Lck Complex activates or gives rise to (+) LCK; CD4:Nef Complex
- ATP6V1H is released or formed from Internalized CD4:Nef:Clathrin-Coated Pit Adapter Protein:v-ATPase
- AP-2 Complex is a complex of Internalized CD4:Nef:Clathrin-Coated Pit Adapter Protein:v-ATPase
- myristoylated Nef Protein (numerous variants) is released or formed from Internalized CD4:Nef:Clathrin-Coated Pit Adapter Protein:v-ATPase
- myristoylated Nef Protein (numerous variants) activates or gives rise to (+) LCK; CD4:Nef Complex
- Arf1:Nef:endosomal CD4 is a complex of myristoylated Nef Protein (numerous variants), CD4, ARF1
- CD4:Nef:AP-2 Complex:v-ATPase Complex is a complex of ATP6V1H, CD4:Nef Complex, AP-2 Complex
- CD4:Nef:AP-2 Complex:v-ATPase Complex activates or gives rise to (+) Internalized CD4:Nef:Clathrin-Coated Pit Adapter Protein:v-ATPase